Candidate Homo sapiens genes, from OCR of the figure and alias matching: TNFRSF1B, TNF, APC, TRA, TRD, TRG, TRB

Caption: The drawing illustrates how Teffs help Tregs control themselves, as suggested by the data generated by Grinberg-Bleyer et al. (). Pathogenic T cells infiltrate and inflame the tissue. Teffs produce inflammatory cytokines such as TNF-α (which can also be produced by activated dendritic cells and macrophages) that can act on Tregs to promote their proliferation and expansion. Tregs can now outcompete the Teffs and also secrete antiinflammatory cytokines that will hamper the proliferation of Teffs. Decreased proliferation of Teffs will limit ongoing inflammation. An alternative pathway in which antigen presentation directly to Tregs may lead to their expansion and subsequent control of inflammation is highlighted in the gray box.
Paper: Can TNF-α boost regulatory T cells?. Angelina M. Bilate, et al. J Clin Invest. 2010 Dec 1;120(12):4190-4192. PMC2993605, Figure 1
Pathway figure: Can TNFA boost regulatory T cells?
